Pathway figure: Proposed model of HAM1 involvement in C. neoformans biology
Paper: Phenotypic characterization of HAM1, a novel mating regulator of the fungal pathogen Cryptococcus neoformans. Elizabeth Arsenault Yee, et al. bioRxiv. 2024 Mar 31:2023.09.18.558251. PMC10996478, F10

Caption: Based on this study, we believe that HAM1 acts as a negative regulator in the mating cycle of C. neoformans. Upon activation of the pheromone response pathway, HAM1 is repressed in a Cpk1-dependent manner. However, under non-mating conditions, HAM1 is induced by unknown signals. When induced, HAM1 regulates mating by inhibiting pheromone and pheromone response genes directly, or somehow inhibiting hyphal formation directly. During pathogenic conditions, we believe that HAM1 is highly expressed to prevent mating from occurring due to the low nutrient environment of a mammalian host. The changes we see in capsule could be a direct effect of HAM1, or an indirect result of altered mating signaling in the absence of HAM1 (dashed lines). This figure was created with BioRender.com.
